Rienksma2014 - Genome-scale constraint-based metabolic model of M.tuberculosis (BioModels MODEL1411110000): Fructose and mannose metabolism
Organism: Mycobacterium tuberculosis
4 reactions and 4 genes.

- D-Fructose 1-phosphate => Glycerone phosphate + D-Glyceraldehyde in the cytoplasm. R02568 (EC 4.1.2.13), encoded by Rv0363c.
- L-Fuculose 1-phosphate <=> Glycerone phosphate + (S)-Lactaldehyde in the cytoplasm. R02262 (EC 4.1.2.17), encoded by Rv0727c.
- D-Mannose 1-phosphate <=> D-Mannose 6-phosphate in the cytoplasm. R01818 (EC 5.4.2.8), encoded by Rv3257c or Rv3308.
- ATP + D-Mannose <=> ADP + D-Mannose 6-phosphate in the cytoplasm. R01326 (EC 2.7.1.1), no gene assigned.